An enzyme

The enzyme described above: Deleted entry
EC 3.4.99.12
Class: Hydrolases > Acting on peptide bonds (peptidases) > Endopeptidases of unknown catalytic mechanism (sub-subclass is currently empty)

[Comment]
* Deleted entry: Trichophyton mentagrophytes keratinase

[History]
* EC 3.4.99.12 created 1972, deleted 1978 [transferred to EC 3.4.24.10, deleted 1992]
